Pathway figure: Similarities and differences in apoptotic machinery across evolution
Paper: Cellular Mechanisms Controlling Caspase Activation and Function. Amanda B. Parrish, et al. Cold Spring Harb Perspect Biol. 2013 Jun;5(6):a008672. PMC3660825, F2
Automatic matches of the figure's words to Caenorhabditis elegans gene names (unchecked): egl-1, ced-9, ced-4, ced-3

Caption: Similarities and differences in apoptotic machinery across evolution. Many of the core proteins of the apoptotic pathway are conserved in nematodes (C. elegans), fruit flies (D. melanogaster), and mammals, and these protein families share some functional similarities (which is noted by matching colors in the figure). As an example, Apaf-1, which forms the backbone of the caspase-9 activating apoptosome in response to cytochrome c, has a homolog, dApaf-1 (dArk), in the Drosophila pathway, which facilitates Dronc activation, although it does not appear to be activated by cytochrome c. In C. elegans, CED-4 also auto-oligomerizes to form a complex that enables activation of the CED-3 caspase. For a more complete description of each pathway, including highlights of similarities and differences between species, please see the text.
